N-acetylneuraminate degradation in Xenopus laevis (African clawed frog)

Class: Amino-sugar metabolism

Member: N-acetylneuraminate lyase A, gene npl-a, UniProt Q3B8E8, EC 4.1.3.3
  aceneuramate = aldehydo-N-acetyl-D-mannosamine + pyruvate [RHEA:23296]
  Location: Cytoplasm
Member: N-acetylneuraminate lyase B, gene npl-b, UniProt Q5XGL8, EC 4.1.3.3
  aceneuramate = aldehydo-N-acetyl-D-mannosamine + pyruvate [RHEA:23296]
  Location: Cytoplasm
